3-O-Sulfated heparan sulfate containing L-iduronate 2-sulfate
KEGG compound C22555
Also called: 3-O-Sulfated heparan sulfate

## Properties
  Formula: C12H18NO17S2R2(R1)

## Reactions
  3'-Phosphoadenylyl sulfate + Heparan sulfate containing L-iduronate 2-sulfate <=> Adenosine 3',5'-bisphosphate + 3-O-Sulfated heparan sulfate containing L-iduronate 2-sulfate (R13048, EC 2.8.2.30)

## Comment
  Generic compound in reaction hierarchy
  The disaccharide unit is shown here.
  R = linear heparan sulfate (HS) chain
  R1 = SO3H or H

## Cross-references
  PubChem: 497619914
